Anaplerotic Reactions in Shigella boydii CDC 3083-94
Subsystem of iSbBS512_1146, a genome-scale metabolic model of Shigella boydii CDC 3083-94. It holds 8 reactions and 9 genes.

1. Isocitrate lyase, EC 4.1.3.1
   Isocitrate -> Glyoxylate + Succinate  (cytosol)
   Genes: aceA [SbBS512_E4509]

2. Malate synthase, EC 2.3.3.9
   Acetyl-CoA + Glyoxylate + H2O -> Coenzyme A + H+ + L-Malate  (cytosol)
   Genes: aceB [SbBS512_E4508]

3. Malic enzyme (NAD), EC 1.1.1.38, 1.1.1.39
   L-Malate + Nicotinamide adenine dinucleotide -> CO2 + Nicotinamide adenine dinucleotide - reduced + Pyruvate  (cytosol)
   Genes: sfcA [SbBS512_E1742]

4. Malic enzyme (NADP), EC 1.1.1.40
   L-Malate + Nicotinamide adenine dinucleotide phosphate -> CO2 + Nicotinamide adenine dinucleotide phosphate - reduced + Pyruvate  (cytosol)
   Genes: maeB [SbBS512_E2829]

5. Inorganic diphosphatase, EC 3.6.1.1
   H2O + Diphosphate -> H+ + 2 Phosphate  (cytosol)
   Genes: surE [SbBS512_E3130] or ppa [SbBS512_E4858] or ppx [SbBS512_E2876]

6. Inorganic triphosphatase, EC 3.6.1.25
   H2O + Inorganic triphosphate -> H+ + Phosphate + Diphosphate  (cytosol)
   Genes: ppx [SbBS512_E2876] or surE [SbBS512_E3130]

7. Phosphoenolpyruvate carboxykinase, EC 4.1.1.49
   ATP + Oxaloacetate -> ADP + CO2 + Phosphoenolpyruvate  (cytosol)
   Genes: pckA [SbBS512_E3782]

8. Phosphoenolpyruvate carboxylase, EC 4.1.1.31
   CO2 + H2O + Phosphoenolpyruvate -> H+ + Oxaloacetate + Phosphate  (cytosol)
   Genes: ppc [SbBS512_E4442]

Genes: aceA, sfcA, maeB, aceB, pckA, surE, ppa, ppx, ppc